Organism: Pseudomonas aeruginosa PAO1
Location: Cytoplasmic Membrane
General function: transmembrane transport

Gene Ontology:
Component: integral component of membrane
Process: transmembrane transport

Protein: probable major facilitator superfamily (MFS) transporter probable MFS transporter (PA3926)